Tumor necrosis factor receptor family molecules that possibly activate the PI3K-Akt pathway in T cells
Regulation of PI-3-Kinase and Akt Signaling in T Lymphocytes and Other Cells by TNFR Family Molecules. Takanori So, et al. Front Immunol. 2013;4:139. PMC3675380, Figure 1

Tumor necrosis factor receptor family molecules that possibly activate the PI3K-Akt pathway in T cells. Molecular interactions between TNF receptor superfamily (TNFRSF) members and TNF ligand superfamily (TNFSF) members: TNFR2 (TNFRSF1B) and TNF (TNFSF2) or LTα (TNFSF1); OX40 (TNFRSF4) and OX40L (TNFSF4); CD27 (TNFRSF7) and CD70 (TNFSF7); CD30 (TNFRSF8) and CD30L (TNFSF8); 4-1BB (TNFRSF9) and 4-1BBL (TNFSF9); HVEM (TNFRSF14) and LIGHT (TNFSF14); GITR (TNFRSF18) and GITRL (TNFSF18); DR3 (TNFRSF25) and TL1A (TNFSF15). Interactions between TNFR-associated factors (TRAFs) and TNFRSF molecules are indicated in the inner circle. CD27, CD30, and GITR have yet to be described to promote activation of PI3K or Akt, but this is likely given their overlapping TRAF-binding capacity.

Possible Homo sapiens genes, matched automatically to the figure's text: TNF, LTA, TRAF2, TRAF1, TRAF5, TRAF3, CD27, CD70
